Reaction: H(+) (MNXM1) + 24-methylenecholesterol (MNXM734746) + NADPH (MNXM738702) = NADP(+) (MNXM5) + campesterol (MNXM731577)
Mass and charge balanced.
Compounds:
- H(+) (MNXM1; mnx:PROTON), H, charge 1, SMILES [H+]
- 24-methylenecholesterol (MNXM734746; chebi:19812), C28H46O, charge 0, SMILES C=C(CC[C@@H](C)[C@H]1CC[C@H]2[C@@H]3CC=C4C[C@@H](O)CC[C@]4(C)[C@H]3CC[C@]12C)C(C)C
- NADPH (MNXM738702; chebi:57783), C21H26N7O17P3, charge -4, SMILES NC(=O)C1=CN([C@@H]2O[C@H](COP(=O)([O-])OP(=O)([O-])OC[C@H]3O[C@@H](N4C=NC5=C4N=CN=C5N)[C@H](OP(=O)([O-])[O-])[C@@H]3O)[C@@H](O)[C@H]2O)C=CC1
- NADP(+) (MNXM5; chebi:58349), C21H25N7O17P3, charge -3, SMILES NC(=O)C1=CC=C[N+]([C@@H]2O[C@H](COP(=O)([O-])OP(=O)([O-])OC[C@H]3O[C@@H](N4C=NC5=C4N=CN=C5N)[C@H](OP(=O)([O-])[O-])[C@@H]3O)[C@@H](O)[C@H]2O)=C1
- campesterol (MNXM731577; chebi:28623), C28H48O, charge 0, SMILES CC(C)[C@H](C)CC[C@@H](C)[C@H]1CC[C@H]2[C@@H]3CC=C4C[C@@H](O)CC[C@]4(C)[C@H]3CC[C@]12C

The same reaction in each source database:
- KEGG: 24-Methylenecholesterol + NADPH + H+ <=> Campesterol + NADP+
- MetaCyc: campesterol + NADP+ <= chalinasterol + NADPH + H+
- ModelSEED: NADPH + H+ + 24-Methylenecholesterol = NADP + Campesterol

Names: R07493; rxn948_r; Delta(24)-sterol reductase
EC numbers: 1.3.1.-; 1.3.1.72 (Delta(24)-sterol reductase); 1.3.1.M20
Source identifiers: KEGG R07493, MetaCyc RXN-20131, ModelSEED rxn07324, ModelSEED rxn33208
MetaNetX MNXR151960
